Reaction: PMF [side 1] + (E,E)-sorbate [side 1] = PMF [side 2] + (E,E)-sorbate [side 2]
Mass and charge balanced. Transport between compartments.

The same reaction in each source database:
- ModelSEED: H+ [outside] + sorbate [outside] = H+ [inside] + sorbate [inside]

Names: sorbate transport via proton symport

Source identifiers: ModelSEED rxn12536
MetaNetX MNXR137059
